Data on one enzyme class from the literature (BRENDA)

Natural substrates and products:
- 2 ATP + a reduced flavodoxin + inactive 2-hydroxyglutaryl-CoA dehydratase + 2 H2O -> 2 ADP + 2 phosphate + a flavodoxin semiquinone + active 2-hydroxyglutaryl-CoA dehydratase; Acidaminococcus fermentans, Acidaminococcus fermentans DSM 20731 [Schweiger 1987]

Substrates and products:
- oxidized component A exhibits ATPase activity of 6 s-1, which is completely abolished upon reduction by one electron. In the presence of ATP, one electron is transferred from flavodoxin hydroquinone via the [4Fe-4S]1+/2+ cluster of component A to Mo(VI) of 2-hydroxyglutaryl-CoA dehydratase, which is thereby reduced to Mo(V); Acidaminococcus fermentans, Acidaminococcus fermentans DSM 20731 [Hans 2002]
- the activation of the dehydratase requires only ATP; Acidaminococcus fermentans, Acidaminococcus fermentans DSM 20731 [Schweiger 1987]
- the hydroquinone state of a flavodoxin serves as one-electron donor of component A, whereby the blue semiquinone is formed. Flavodoxin is the dominant electron donor protein under iron-limiting conditions; Acidaminococcus fermentans, Acidaminococcus fermentans DSM 20731 [Thamer 2003]
- 2 ATP + a reduced ferredoxin + inactive 2-hydroxyglutaryl-CoA dehydratase + 2 H2O -> 2 ADP + 2 phosphate + an oxidized ferredoxin + active 2-hydroxyglutaryl-CoA dehydratase (a two [4Fe-4S]-cluster-containing ferredoxin with redox potentials of -405 mV and -340 mV can serve as an alternative electron donor); Acidaminococcus fermentans, Acidaminococcus fermentans DSM 20731 [Thamer 2003]
- 2 ATP + a reduced flavodoxin + inactive 2-hydroxyglutaryl-CoA dehydratase + 2 H2O -> 2 ADP + 2 phosphate + a flavodoxin semiquinone + active 2-hydroxyglutaryl-CoA dehydratase; Acidaminococcus fermentans, Acidaminococcus fermentans DSM 20731 [Thamer 2003, Hans 2002, Hans 2008]
- 2 ATP + a reduced flavodoxin + inactive 2-hydroxyglutaryl-CoA dehydratase + 2 H2O -> 2 ADP + 2 phosphate + a flavodoxin semiquinone + active 2-hydroxyglutaryl-CoA dehydratase (only catalytic amounts of activator HgdC are required for complete activation of the dehydratase); Acidaminococcus fermentans, Acidaminococcus fermentans DSM 20731 [Mueller 1995]
- 2 ATP + a reduced flavodoxin + inactive 2-hydroxyisocaproyl-CoA dehydratase + 2 H2O -> 2 ADP + 2 phosphate + a flavodoxin semiquinone + active 2-hydroxyisocaproyl-CoA dehydratase; Clostridioides difficile [Kim 2005]
- 2 ATP + a reduced flavodoxin + inactive phenyllactate dehydratase + 2 H2O -> 2 ADP + 2 phosphate + a flavodoxin semiquinone + active phenyllactate dehydratase; Clostridium sporogenes [Dickert 2002]

Cofactors:
- 4Fe-4S-center; Acidaminococcus fermentans [Hans 2002]
- 4Fe-4S-center (FldI contains one [4Fe-4S]1+/2+ cluster with an electron spin S = 3/2 in the reduced form); Clostridium sporogenes [Dickert 2002]
- 4Fe-4S-center (functionally important [4Fe-4S] cluster, bound at the interface between the two HgdC monomers); Acidaminococcus fermentans [Locher 2001]
- 4Fe-4S-center (protein contains 4 mol nonheme iron and 2 mol acid-labile sulfur per mol); Clostridioides difficile [Kim 2005]
- 4Fe-4S-center (the bridging [4Fe-4S] cluster is coordinated by four cysteine residues, two from each monomer, residues Cys125 and Cys164); Clostridioides difficile [Knauer 2012]
- 4Fe-4S-center (the reduced [4Fe-4S]+ cluster containing activator transfers one electron to the dehydratase. Only one-electron transfer steps are involved in dehydratase catalysis); Acidaminococcus fermentans [Hans 2008]

Metals and ions:
- Iron (FldI contains 4.1 non-heme iron and 2.3 acid-labile sulfur atoms per homodimer); Clostridium sporogenes [Dickert 2002]
- Iron (HgdC contains 4 mol non-heme iron and 3 mol inorganic sulfur per mol); Acidaminococcus fermentans [Mueller 1995]

Inhibitors (-):
- aluminium tetrafluoride-adenosine diphosphate (AlF4 x ADP traps the interaction of the activator HadI with the dehydratase by forming a stable complex containing 1.0 mol homodimeric activator, 1.0 mol heterodimeric dehydratase and 1.2 mol ADP. The complex formation proceeds much slower than the activation but in an almost irreversible manner. The isolated complex is devoid of any activity); Clostridioides difficile [Kim 2010]
- ATP (inhibitory above 0.15 mM. 40% inhibition at 0.6 mM); Acidaminococcus fermentans [Schweiger 1987]

Specific activity:
- 2000 µmol/min/mg (pH not specified in the publication, temperature not specified in the publication); Acidaminococcus fermentans [Mueller 1995]

Function:
- physiological function (FldI is an oxygen-sensitive initiator protein required for initial activation of phenyllactate dehydratase, EC 4.2.1.175. In the oxidized state, FldI exhibits significant ATPase activity, which appears to be essential for unidirectional electron transfer); Clostridium sporogenes [Dickert 2002]
- physiological function (operon HgdCAB encodes 2-hydroxyglutaryl-CoA dehydratase HgdAB and initiator component A, HgdC); [Clostridium] symbiosum [Hans 1999]
- physiological function (the reduced activator HadI transfers one electron to the dehydratase concomitant with hydrolysis of ATP. The thus activated dehydratase catalyzes about 10000 dehydration turnovers until the enzyme becomes inactive. Adding activator, ATP, MgCl2, dithionite and dithioerythritol reactivates the enzyme); Clostridioides difficile [Kim 2005]

Localisation:
- soluble; Acidaminococcus fermentans [Mueller 1995]

Subunits:
- x * 28077, calculated from sequence, x * 28000-29000, SDS-PAGE; Clostridium sporogenes [Dickert 2002]
- x 27250, calculated from sequence; Acidaminococcus fermentans [Bendrat 1993]
- dimer (2 * 25000, SDS-PAGE); Acidaminococcus fermentans [Schweiger 1987]
- dimer (2 * 29600, calculated from sequence); Clostridioides difficile [Knauer 2012]
- dimer (2 27500, calculated from sequence); Acidaminococcus fermentans [Mueller 1995]
- dimer (crystallographic data); Acidaminococcus fermentans [Locher 2001]

Molecular weight:
- 50000-60000 Da (gel filtration); Acidaminococcus fermentans [Schweiger 1987]
- 55000 Da (gel filtration); Acidaminococcus fermentans [Mueller 1995]
- 72000 Da (gel filtration); Clostridioides difficile [Knauer 2012]

pI:
- 8 (calculated from sequence); Clostridium sporogenes [Dickert 2002]

Stability:
- glycerol, Fe2+, and several reducing agents in the purification buffers has no stabilizing effect; Acidaminococcus fermentans [Mueller 1995]
- recombinant protein is very unstable, the use of proteinase inhibitors,; Acidaminococcus fermentans [Mueller 1995]

Oxidation stability:
- FldI is extremely sensitive towards exposure to oxygen, which results in denaturation and precipitation of the protein. The half-life under air is less than 1 min.; Clostridium sporogenes [Dickert 2002]
- protein is extremely sensitive in the presence of oxygen; Clostridioides difficile [Kim 2005]
- the activator protein is irreversibly inactivated by exposure to air within less than 15 min; Acidaminococcus fermentans [Schweiger 1987]
- under air, the activator has a half-life of seconds and even under strict anaerobic conditions it is very unstable; Acidaminococcus fermentans [Mueller 1995]

Crystal structure:
- structures of the Mg-ADP, Mg-ADPNP, and nucleotide-free states of the reduced activator at 1.6-3.0 A resolution; Clostridioides difficile [Knauer 2012]
- to 3 A resolution. Protein is a member of the actin fold family. One ADP molecule is bound at the interface between the two domains of each HgdC monomer, at the adjacent edges of the two beta-sheets; Acidaminococcus fermentans [Locher 2001]

Cloning:
- expression in Escherichia coli; Clostridioides difficile, Acidaminococcus fermentans, Clostridium sporogenes [Knauer 2012, Mueller 1995, Kim 2005, Bendrat 1993, Dickert 2002]

Purification:
- recombinant preotein. During all procedures, FldI was stabilized with 1 mM ATP and 5 mM MgCl2 under an atmosphere of 95% N2 and 5% H2; Clostridium sporogenes [Dickert 2002]

Enzyme: EC 5.6.1.9: (R)-2-hydroxyacyl-CoA dehydratase activating ATPase.
Protein:
- fldI (Q93AM0); Clostridium sporogenes [Dickert 2002]
- hadI (Q5U925); Clostridioides difficile [Knauer 2012, Kim 2010, Kim 2005]
- hgdC (P11568); Acidaminococcus fermentans, Acidaminococcus fermentans DSM 20731 [Thamer 2003, Hans 2002, Schweiger 1987, Mueller 1995, Bendrat 1993, Hans 2008, Locher 2001]
- hgdC (Q9X5B6); [Clostridium] symbiosum [Hans 1999]
Names used:
- (R)-2-hydroxyglutaryl-CoA dehydratase component A; [Clostridium] symbiosum [Hans 1999]
- 2-hydroxyglutaryl-CoA dehydratase component A; Acidaminococcus fermentans [Hans 2002, Locher 2001]
- 2-hydroxyisocaproyl-CoA dehydratase activator; Clostridioides difficile [Kim 2005]
- fldI; Clostridium sporogenes [Dickert 2002]
- hadI; Clostridioides difficile [Kim 2005]
- HDC; Acidaminococcus fermentans [Mueller 1995]
- HgdC; Acidaminococcus fermentans, [Clostridium] symbiosum [Hans 2002, Hans 1999]

References:
[Thamer 2003] Thamer, W.; Cirpus, I.; Hans, M.; Pierik, A.; Selmer, T.; Bill, E.; Linder, D.; Buckel, W. A two [4Fe-4S]-cluster-containing ferredoxin as an alternative electron donor for 2-hydroxyglutaryl-CoA dehydratase from Acidaminococcus fermentans (2003), Arch. Microbiol., 179, 197-204 .
[Hans 2002] Hans, M.; Bill, E.; Cirpus, I.; Pierik, A.; Hetzel, M.; Alber, D.; Buckel, W. Adenosine triphosphate-induced electron transfer in 2-hydroxyglutaryl-CoA dehydratase from Acidaminococcus fermentans (2002), Biochemistry, 41, 5873-5882 .
[Knauer 2012] Knauer, S.; Buckel, W.; Dobbek, H. On the ATP-dependent activation of the radical enzyme (R)-2-hydroxyisocaproyl-CoA dehydratase (2012), Biochemistry, 51, 6609-6622 .
[Kim 2010] Kim, J.; Pierik, A.; Buckel, W. A complex of 2-Hydroxyisocaproyl-Coenzyme A dehydratase and its activator from clostridium difficile stabilized by aluminium tetrafluoride-adenosine diphosphate (2010), Chemphyschem, 11, 1307-1312 .
[Schweiger 1987] Schweiger, G.; Dutscho, R.; Buckel, W. Purification of 2-hydroxyglutaryl-CoA dehydratase from Acidaminococcus fermentans. An iron-sulfur protein (1987), Eur. J. Biochem., 169, 441-448 .
[Mueller 1995] Mueller, U.; Buckel, W. Activation of (R)-2-hydroxyglutaryl-CoA dehydratase from Acidaminococcus fermentans (1995), Eur. J. Biochem., 230, 698-704 .
[Hans 1999] Hans, M.; Sievers, J.; Mueller, U.; Bill, E.; Vorholt, J.; Linder, D.; Buckel, W. 2-hydroxyglutaryl-CoA dehydratase from Clostridium symbiosum (1999), Eur. J. Biochem., 265, 404-414 .
[Kim 2005] Kim, J.; Darley, D.; Buckel, W. 2-Hydroxyisocaproyl-CoA dehydratase and its activator from Clostridium difficile (2005), FEBS J., 272, 550-561 .
[Bendrat 1993] Bendrat, K.; Mueller, U.; Klees, A.; Buckel, W. Identification of the gene encoding the activator of(R)-2-hydroxyglutaryl-CoA dehydratase from Acidaminococcus fermentans by gene expression in Escherichia coli (1993), FEBS Lett., 329, 329-331 .
[Hans 2008] Hans, M.; Buckel, W.; Bill, E. Spectroscopic evidence for an all-ferrous [4Fe-4S]0 cluster in the superreduced activator of 2-hydroxyglutaryl-CoA dehydratase from Acidaminococcus fermentans (2008), J. Biol. Inorg. Chem., 13, 563-574 .
[Locher 2001] Locher, K.; Hans, M.; Yeh, A.; Schmid, B.; Buckel, W.; Rees, D. Crystal structure of the Acidaminococcus fermentans 2-hydroxyglutaryl-CoA dehydratase component A (2001), J. Mol. Biol., 307, 297-308 .
[Dickert 2002] Dickert, S.; Pierik, A.J.; Buckel, W. Molecular characterization of phenyllactate dehydratase and its initiator from Clostridium sporogenes (2002), Mol. Microbiol., 44, 49-60 .